# CTBP1
Organism: Homo sapiens

Complexes listed under this subunit:
1. CTBP1 x24, RAI2 x10 [PDB; PDB:8ari]
2. CTBP2, CTBP1, LCORL, LCOR [KEGG-MEDICUS]
3. HT_DM_Cluster298: CTPS1, CTBP2, CTBP1, CTPS2 [Compleat; PMID 22036573]
4. SHARP-CtBP complex: CTBP2, CTBP1, SPEN [CORUM, Compleat; PMID 16287852]
5. SHARP-CtBP1-CtIP complex: CTBP1, SPEN, RBBP8 [CORUM, Compleat; PMID 16287852]
6. SHARP-CtBP1-CtIP-RBP-Jkappa corepressor complex: RBPJ, CTBP1, SPEN, RBBP8 [CORUM, Compleat; PMID 16287852]
7. NOTCH-Ncore: MFNG, ADAM10, NEURL1, ARRB1, NUMB, RAB11A, JAG1, ADAM17, SET, CTBP1, LTC4S, DTX1, MIB1, MAML2, LFNG, FBXW7, MIB2, APH1A, GALM, MAML3, NOTCH4, BHLHE41, POFUT1, DLL4, DLL3, DTX4, NCOR2, NUMBL [Compleat]